Organism: Homo sapiens
Source: OmniPath curated transcription factor targets

Targets, with the resources that list them (1):
- YAP1 (Yes1 associated transcriptional regulator): CollecTRI, SIGNOR; PMID 30312684

Transcription factor: MYT1 (myelin transcription factor 1)
